Organism: not recorded

Function:
Converts alpha-aldose to the beta-anomer.

Reactions catalysed:
α-D-Glucose <=> β-D-Glucose
α-D-Glucose 1,6-bisphosphate => β-D-Glucose 6-phosphate
Glucose 6-phosphate => β-D-Glucose 6-phosphate

Enzyme or complex: Aldose 1-epimerase (Solyc02g087800.2, UniProt K4BBT6)